Pathway: riboflavin biosynthesis
Organism: Bacillus cereus (strain AH820)

Class: Cofactor biosynthesis

Sub-pathway: 2-hydroxy-3-oxobutyl phosphate from D-ribulose 5-phosphate
Step 1 of 1: Riboflavin biosynthesis protein RibBA, gene ribBA (BCAH820_4135), UniProt B7JLW6, EC 4.1.99.12, 3.5.4.25
  D-ribulose 5-phosphate = (2S)-2-hydroxy-3-oxobutyl phosphate + formate + H(+) [RHEA:18457]
  GTP + 4 H2O = 2,5-diamino-6-hydroxy-4-(5-phosphoribosylamino)-pyrimidine + formate + 2 phosphate + 3 H(+) [RHEA:23704]
  Cofactors: Mg(2+), Mn(2+), Zn(2+)
  Function: Catalyzes the conversion of D-ribulose 5-phosphate to formate and 3,4-dihydroxy-2-butanone 4-phosphate.
  Function: Catalyzes the conversion of GTP to 2,5-diamino-6-ribosylamino-4(3H)-pyrimidinone 5'-phosphate (DARP), formate and pyrophosphate.
  Evidence for the pathway: by sequence model

Sub-pathway: 5-amino-6-(D-ribitylamino)uracil from GTP
Step 1 of 4: Riboflavin biosynthesis protein RibBA, gene ribBA (BCAH820_4135), UniProt B7JLW6, EC 4.1.99.12, 3.5.4.25
  D-ribulose 5-phosphate = (2S)-2-hydroxy-3-oxobutyl phosphate + formate + H(+) [RHEA:18457]
  GTP + 4 H2O = 2,5-diamino-6-hydroxy-4-(5-phosphoribosylamino)-pyrimidine + formate + 2 phosphate + 3 H(+) [RHEA:23704]
  Cofactors: Mg(2+), Mn(2+), Zn(2+)
  Function: Catalyzes the conversion of D-ribulose 5-phosphate to formate and 3,4-dihydroxy-2-butanone 4-phosphate.
  Function: Catalyzes the conversion of GTP to 2,5-diamino-6-ribosylamino-4(3H)-pyrimidinone 5'-phosphate (DARP), formate and pyrophosphate.
  Evidence for the pathway: by sequence model

Sub-pathway: riboflavin from 2-hydroxy-3-oxobutyl phosphate and 5-amino-6-(D-ribitylamino)uracil
Step 1 of 2: 6,7-dimethyl-8-ribityllumazine synthase, gene ribH (BCAH820_4136), UniProt B7JLW7, EC 2.5.1.78
  (2S)-2-hydroxy-3-oxobutyl phosphate + 5-amino-6-(D-ribitylamino)uracil = 6,7-dimethyl-8-(1-D-ribityl)lumazine + phosphate + 2 H2O + H(+) [RHEA:26152]
  Evidence for the pathway: by sequence model
